The role of WNT signalling in urothelial cell carcinoma
The role of WNT signalling in urothelial cell carcinoma. I Ahmad. Ann R Coll Surg Engl. 2015 Oct 1;97(7):481-486. PMC5210134, F1

Important genetic defects that characterise the diverse pathways underlying urothelial cell carcinoma (UCC): Low grade, non-invasive papillary tumours are associated with mutations in either RAS pathway components or FGFR3, which are thought to be mutually exclusive. High grade, muscle invasive tumours are associated with loss of p53 or retinoblastoma protein function.
